zic2a (ZFIN:ZDB-GENE-000710-4)
GO-CAM causal activity model. Organism: Danio rerio.

Annotated activities:
- zic2a acts causally upstream of or within regulation of retinoic acid receptor signaling pathway [PMID 23937294]
- zic2a acts causally upstream of or within negative regulation of DNA-templated transcription [PMID 19855021]
- zic2a acts causally upstream of or within neural crest cell development [PMID 23665173]
- zic2a acts causally upstream of or within hindbrain development [PMID 23937294]
- zic2a acts causally upstream of or within neural tube formation [PMID 19470582]
- zic2a acts causally upstream of or within dorsal/ventral pattern formation [PMID 18248235]
- zic2a acts causally upstream of or within regulation of smoothened signaling pathway [PMID 19855021]
- zic2a acts causally upstream of or within cell proliferation in midbrain [PMID 17215296]
- zic2a acts causally upstream of or within cell proliferation in forebrain [PMID 18358464]
- zic2a acts causally upstream of or within diencephalon development [PMID 18358464]
- zic2a acts causally upstream of or within regulation of cell population proliferation [PMID 17215296]
- zic2a acts causally upstream of or within embryonic viscerocranium morphogenesis [PMID 23665173]
- zic2a acts causally upstream of or within embryonic retina morphogenesis in camera-type eye [PMID 17215296]
- zic2a acts causally upstream of or within midbrain development [PMID 19470582]